# TSHR
Type: protein
Organism: Homo sapiens
Identifier: P16473
Protein name: Thyrotropin receptor

Targets:
1. TSHR up-regulates the activity of GNAQ by binding. PMID 32698392
2. TSHR up-regulates the activity of GNAS by binding. PMID 25878058